5 reactions in ModelSEED biochemistry, ordered through shared intermediates.

1. H2O + Glc3Man9GlcNAc2 <=> Glc2Man9GlcNAc2 + D-Glucose
  Glc3Man9NAc2 oligosaccharide glucosidase, rxn17896; EC 3.2.1.106; dG'0 -1.0 +/- 0.5 kcal/mol (eQuilibrator)
2. H2O + CPD-18077 <=> beta-D-Glucose + Glc2Man9GlcNAc2-proteins
  unnamed reaction, rxn42227; EC 3.2.1.106
3. H2O + Glc2Man9GlcNAc2-proteins <=> alpha-D-Glucose + GlcMan9GlcNAc2-proteins
  unnamed reaction, rxn47425
4. H2O + GlcMan9GlcNAc2-proteins <=> alpha-D-Glucose + Man9GlcNAc2-proteins
  unnamed reaction, rxn40509; EC 3.2.1.207
5. H2O + Man9GlcNAc2-proteins <=> beta-D-Mannose + Man8GlcNAc2-protein-A123B13
  unnamed reaction, rxn42895; EC 3.2.1.as

These steps belong to the MetaCyc pathway protein N-glycosylation processing phase (yeast).
Classes: Protein Glycosylation; Protein Modification; Glycan Biosynthesis; Macromolecule Modification; Glycan Pathways; Carbohydrate Biosynthesis
Contained in: protein N-glycosylation processing phase (plants and animals)